Alternate Carbon Metabolism in Lactiplantibacillus plantarum WCFS1
Subsystem of OptFlux repository model iBT721, a genome-scale metabolic model of Lactiplantibacillus plantarum WCFS1. It holds 10 reactions and 21 genes.

1. N Acetylneuraminate lyase, EC 4.1.3.3
   N Acetylneuraminate → N Acetyl D mannosamine + Pyruvate  (cytosol)
   Genes: lp_3568

2. Dihydroxyacetone phosphotransferase, EC 2.7.1.121
   Dihydroxyacetone + Phosphoenolpyruvate → Dihydroxyacetone phosphate + Pyruvate  (cytosol)
   Genes: ((lp_0166 and lp_0169) and lp_0170 and lp_1273 and lp_1274) or ((lp_0168 and lp_0169) and lp_0170 and lp_1273 and lp_1274)

3. Rhamnulose 1 phosphate aldolase, EC 4.1.2.19
   L Rhamnulose 1 phosphate ⇌ Dihydroxyacetone phosphate + L Lactaldehyde  (cytosol)
   Genes: lp_3592

4. deoxyribose phosphate aldolase, EC 4.1.2.4
   2 Deoxy D ribose 5 phosphate → Acetaldehyde + Glyceraldehyde 3 phosphate  (cytosol)
   Genes: lp_0497

5. lactase, EC 3.2.1.108
   H2O + Lactose → D Galactose + D Glucose  (cytosol)
   Genes: lp_3483 and lp_3484

6. mannitol 1 phosphate 5 dehydrogenase, EC 1.1.1.17
   D Mannitol 1 phosphate + NAD+ ⇌ D Fructose 6 phosphate + H + Nicotinamide adenine dinucleotide reduced  (cytosol)
   Genes: lp_0233

7. phosphoglycolate phosphatase, EC 3.1.3.18
   2 Phosphoglycolate + H2O → Glycolate + Phosphate  (cytosol)
   Genes: lp_3544 or lp_1932 or lp_0872

8. ribokinase, EC 2.7.1.15
   ATP + D Ribose → ADP + H + alpha D Ribose 5 phosphate  (cytosol)
   Genes: lp_3660 or lp_0500 or lp_2251

9. L rhamnose isomerase, EC 5.3.1.14
   L Rhamnose ⇌ L Rhamnulose  (cytosol)
   Genes: lp_3593

10. L tartrate dehydratase, EC 4.2.1.32
   L tartarate → H2O + Oxaloacetate  (cytosol)
   Genes: lp_1089 and lp_1090